# ManR regulon

Organism: Bacteroides ovatus ATCC 8483
Source: RegPrecise 3
Regulator type: Transcription factor
Regulation mode: repressor
Size: 10 genes in 3 operons
Method: comparative genomics reconstruction; positions are relative to the first gene's start codon

Regulated operons:
Operon manR
  Site: TTATATGTTCATACATACTT at 22 (score 5.9)
  manR (BACOVA_03251): Predicted transcriptional regulator of Mannose utilization, GntR family
Operon pmi
  Site: AAGTATGTATGAACATATAA at -4 (score 5.9)
  pmi (BACOVA_03250): Mannose-6-phosphate isomerase (EC 5.3.1.8)
Operon manK-susC_Man-1-susD_Man-1-PS51257-PF03663-PF03663-manA-manP
  Site: AACTATGTATGAACATGATG at -4 (score 5.1)
  manK (BACOVA_03252): predicted mannose kinase, ROK family
  susC_Man-1 (BACOVA_03253): TonB-dependent outer membrane transporter of mannan oligomers
  susD_Man-1 (BACOVA_03254): Outer membrane polysaccharide binding protein for mannan oligomers
  PS51257 (BACOVA_03255): PROKAR_LIPOPROTEIN
  PF03663 (BACOVA_03256): Glycoside hydrolase, family 76
  PF03663 (BACOVA_03257): Glycoside hydrolase, family 76
  manA (BACOVA_03258): putative alpha-1,2-mannosidase
  manP (BACOVA_03259): Predicted mannose transporter, FucP family

Biological process: Mannose utilization; Mannosides utilization
Effector: Mannose
Regulator family: GntR/Others
Regulator locus tag: BACOVA_03251
Regulog: ManR - Bacteroidaceae
